Organism: Homo sapiens

Regulation collected from pathway and interaction resources:
1. AR (Androgen receptor) regulates transcription of [this gene product] [HTRIdb; PMID 20610535]

Intercellular roles and location: cell surface, intracellular, receptor, transmembrane, transporter

Target: SLC46A3
Identifier: Q7Z3Q1
Protein name: Lysosomal proton-coupled steroid conjugate and bile acid symporter SLC46A3